Reaction catalysed:
- 6-hydroxynicotinate + O2 + H2O = 2,6-dihydroxynicotinate + H2O2
Rhea reactions: 6-hydroxynicotinate + O2 + H2O = 2,6-dihydroxynicotinate + H2O2 (RHEA:22808)

This is EC 1.17.3.3, 6-hydroxynicotinate dehydrogenase.
Other names: 6-hydroxynicotinate hydroxylase; 6-hydroxynicotinic acid dehydrogenase; 6-hydroxynicotinic acid hydroxylase
Class: Oxidoreductases (EC 1.-.-.-) > Acting on CH or CH2 groups (EC 1.17.-.-) > With oxygen as acceptor (EC 1.17.3.-)
Comments:
- The enzyme also has a catalytically essential, labile selenium that can be removed by reaction with cyanide.
- In Bacillus niacini, this enzyme is required for growth on nicotinic acid.
